Equation: a 2,3-saturated acyl-CoA + NADP(+) = a 2,3-dehydroacyl-CoA + NADPH + H(+)
Participants:
- a 2,3-saturated acyl-CoA [3-substituted propionyl-CoA(4−)]: CHEBI:65111; formula C24H35N7O17P3SR, charge -4; SMILES [1*]CCC(=O)SCCNC(=O)CCNC(=O)[C@H](O)C(C)(C)COP(=O)([O-])OP(=O)([O-])OC[C@H]1O[C@@H](n2cnc3c(N)ncnc32)[C@H](O)[C@@H]1OP(=O)([O-])[O-]
- NADP(+) [NADP(3−)]: CHEBI:58349; formula C21H25N7O17P3, charge -3; SMILES NC(=O)c1ccc[n+]([C@@H]2O[C@H](COP(=O)([O-])OP(=O)([O-])OC[C@H]3O[C@@H](n4cnc5c(N)ncnc54)[C@H](OP(=O)([O-])[O-])[C@@H]3O)[C@@H](O)[C@H]2O)c1
- a 2,3-dehydroacyl-CoA [2,3-dehydroacyl-CoA(4−)]: CHEBI:60015; formula C24H33N7O17P3SR, charge -4; SMILES *C=CC(=O)SCCNC(=O)CCNC(=O)[C@H](O)C(C)(C)COP(=O)([O-])OP(=O)([O-])OC[C@H]1O[C@@H](n2cnc3c(N)ncnc32)[C@H](O)[C@@H]1OP(=O)([O-])[O-]
- NADPH [NADPH(4−)]: CHEBI:57783; formula C21H26N7O17P3, charge -4; SMILES NC(=O)C1=CN([C@@H]2O[C@H](COP(=O)([O-])OP(=O)([O-])OC[C@H]3O[C@@H](n4cnc5c(N)ncnc54)[C@H](OP(=O)([O-])[O-])[C@@H]3O)[C@@H](O)[C@H]2O)C=CC1
- H(+) [hydron]: CHEBI:15378; formula H, charge 1; SMILES [H+]
Reaction SMILES (left to right): [1*]CCC(=O)SCCNC(=O)CCNC(=O)[C@H](O)C(C)(C)COP(=O)([O-])OP(=O)([O-])OC[C@H]1O[C@@H](N2C=NC3=C2N=CN=C3N)[C@H](O)[C@@H]1OP(=O)([O-])[O-].NC(=O)C1=CC=C[N+]([C@@H]2O[C@H](COP(=O)([O-])OP(=O)([O-])OC[C@H]3O[C@@H](N4C=NC5=C4N=CN=C5N)[C@H](OP(=O)([O-])[O-])[C@@H]3O)[C@@H](O)[C@H]2O)=C1>>*C=CC(=O)SCCNC(=O)CCNC(=O)[C@H](O)C(C)(C)COP(=O)([O-])OP(=O)([O-])OC[C@H]1O[C@@H](N2C=NC3=C2N=CN=C3N)[C@H](O)[C@@H]1OP(=O)([O-])[O-].NC(=O)C1=CN([C@@H]2O[C@H](COP(=O)([O-])OP(=O)([O-])OC[C@H]3O[C@@H](N4C=NC5=C4N=CN=C5N)[C@H](OP(=O)([O-])[O-])[C@@H]3O)[C@@H](O)[C@H]2O)C=CC1.[H+]
Status: approved, chemically balanced.
Specific form of: a 2,3-saturated acyl-CoA + A = a 2,3-dehydroacyl-CoA + AH2 (RHEA:48608)
General form of 1 reaction(s):
- a (2E)-enoyl-CoA + NADPH + H(+) = a 2,3-saturated acyl-CoA + NADP(+) (RHEA:33763)

Literature: PMID:4387390, PMID:6749495

Enzyme classification: EC 1.3.1.8, acyl-CoA dehydrogenase (NADP(+))
Gene Ontology function: GO:0047616 acyl-CoA dehydrogenase (NADP+) activity
Cross-references: MetaCyc ACYL-COA-DEHYDROGENASE-NADP%2b-RXN; KEGG R00385
Rhea entry RHEA:22460.
